ModelSEED biochemistry: reactions without an EC number (Primary Database) (part 3 of 108)

21104 reactions.

Selenomethionine <=> Selenohomocysteine + Activated methyl group
  R04774, rxn06782; KEGG R04774; not balanced as written (CPDFORMERROR)
Chlorophyllide + Phytyl diphosphate <=> PPi + Bacterio-chlorophylls
  rxn06789, rxn06789; KEGG R04796; not balanced as written (CPDFORMERROR)
Ergothioneine <=> Hercynine
  R04878, rxn06807; KEGG R04878; not balanced as written (MI:S:-1)
Diacylglyceryl-2-aminoethylphosphonate <=> Diacylglyceryl-2-trimethylaminoethylphosphonate
  R04923, rxn06813; KEGG R04923; not balanced as written (MI:C:3/H:6)
Lipophosphonoglycan <=> 1-Hydroxy-2-aminoethylphosphonate
  R04924, rxn06814; KEGG R04924; not balanced as written (CPDFORMERROR)
UroporphyrinogenI + AH2 <=> 6 H+ + Uroporphyrin I + A
  R04971, rxn06826; KEGG R04971; not balanced as written (MI:N:1/R:1|CI:6)
CoproporphyrinogenI + A <=> 6 H+ + Coproporphyrin I + AH2
  R04973, rxn06827; KEGG R04973; not balanced as written (MI:N:-1/R:-1|CI:6)
Myoglobin <=> Heme + Globin
  R04977, rxn06828; KEGG R04977; not balanced as written (CPDFORMERROR)
Dolichyl phosphate D-mannose + (alpha-D-Mannosyl)8-beta-D-mannosyl- diacetylchitobiosyldiphosphodolichol <=> Dolichyl phosphate + (alpha-D-Mannosyl)9-beta-D-mannosyl- diacetylchitobiosyldiphosphodolichol
  R05010, rxn06835; KEGG R05010; not balanced as written (CPDFORMERROR)
(3Z)-Phycocyanobilin + A <=> 2 H+ + (3Z)-Phytochromobilin + AH2
  R05040, rxn06839; KEGG R05040; not balanced as written (MI:N:-1/R:-1|CI:2)
6-Keto-PGF1a + A <=> 6-Keto-PGE1 + AH2
  R05059, rxn06841; KEGG R05059; not balanced as written (MI:H:-2/N:-1/R:-1)
Thromboxane B2 + A <=> 11-Dehydro-thromboxane B2 + AH2
  R05060, rxn06842; KEGG R05060; not balanced as written (MI:H:-2/N:-1/R:-1)
UDP + H+ + TGDG <=> UDP-galactose + DGDG
  R05080, rxn06849; KEGG R05080
Isopyridoxal + A <=> 5-Pyridoxolactone + AH2
  R05084, rxn06851; KEGG R05084; not balanced as written (MI:H:-2/N:-1/R:-1)
H+ + Dimethylallyltryptophan => H2O + Elymoclavine
  R05088, rxn06852; KEGG R05088; obsolete duplicate of rxn03448
GDP-L-fucose + Ceramidepentasaccharide <=> GDP + Type A glycolipid
  R05106, rxn06855; KEGG R05106; not balanced as written (CPDFORMERROR)
UDP + H+ + Gal-alpha1->3(Fuc-alpha1->2)Gal-beta1->3GlcNAc-beta1->3LacCer <=> UDP-galactose + Fuc-alpha1->2Gal-beta1->3GlcNAc-beta1->3Gal-beta1->4Glc-beta1-1'Cer
  R05107, rxn06856; KEGG R05107
UDP-N-acetyl-D-galactosamine + Fuc-alpha1->2Gal-beta1->3GlcNAc-beta1->3Gal-beta1->4Glc-beta1-1'Cer <=> UDP + H+ + Type A glycolipid
  R05108, rxn06857; KEGG R05108
H2O + Acetoacetyl-CoA + Piperideine => CoA + CO2 + Pelletierine
  rxn06859, rxn06859; KEGG R05129; obsolete duplicate of rxn03478
2 O2 + 2 2-Oxoglutarate + Penicillin N => H2O + 2 CO2 + 2 Succinate + Deacetylcephalosporin C
  Penicillin-N,2-oxoglutarate:oxygen oxidoreductase (ring-expanding), rxn06888; KEGG R05228
2 H+ + DDMU + AH2 <=> DDMS + A
  R05255, rxn06891; KEGG R05255; not balanced as written (MI:N:1/R:1|CI:-2)
O2 + DDT + AH2 <=> cis-2,3-Dihydrodiol DDT + A
  R05260, rxn06892; KEGG R05260; not balanced as written (MI:H:2/N:1/R:1)
O2 + 2-Oxoglutarate + O-Carbamoyl-deacetylcephalosporin C => CO2 + Succinate + 7a-Hydroxy-o-carbamoyl-deacetylcephalosporin C
  rxn06895, rxn06895; KEGG R05302; obsolete duplicate of rxn03614
4-Dedimethylamino-4-oxo-anhydrotetracycline + 2 Activated methyl group + Amino group donor <=> Anhydrotetracycline
  rxn06915, rxn06915; KEGG R05458; not balanced as written (CPDFORMERROR)
NADPH + O2 + H+ + 4-Dedimethylamine-4-oxo-anhydro-7-Cl-tetracycline + 2 Activated methyl group + Amino group donor <=> H2O + NADP + Chlortetracycline
  rxn06916, rxn06916; KEGG R05460; not balanced as written (CPDFORMERROR)
Oxytetracycline => H2O + 12-Dehydrotetracycline
  rxn06917, rxn06917; KEGG R05461; obsolete duplicate of rxn03759
8 Malonyl-CoA + Malonamoyl-CoA + Activated methyl group <=> 4 H2O + 9 CoA + 8 CO2 + 6-Methylpretetramide
  rxn06919, rxn06919; KEGG R05464; not balanced as written (CPDFORMERROR)
6 H+ + Nitrite + Quinol + 6 e- <=> 3 H2O + p-Aminophenol
  R05482, rxn06920; KEGG R05482; not balanced as written (MI:R:-6|CI:-6)
Glucose-1-phosphate + NTP + Activated methyl group + Amino group donor <=> Phosphate + NDP-N-methyl-L-glucosamine
  R05512, rxn06928; KEGG R05512; not balanced as written (CPDFORMERROR)
ATP + NAD + CoA + FAD + Melilotate => NADH + PPi + AMP + Acetyl-CoA + H+ + SALC + FADH2
  R05537, rxn06930; KEGG R05537; not balanced as written (MI:H:3/O:2|CI:-1)
3-Isochromanone => CO2
  R05539, rxn06931; KEGG R05539; not balanced as written (MI:C:8/H:8)
L-Tyrosine + 3'-Amino-3'-deoxy-AMP <=> H2O + N6,N6,O-Trimethylpuromycin-5'-phosphate
  R05671, rxn06950; KEGG R05671; obsolete duplicate of rxn03941
H+ + Stemmadenine <=> H2O + Tabersonine
  R05853, rxn06985; KEGG R05853; obsolete duplicate of rxn04084
Stemmadenine <=> H2O + Catharanthine
  R05854, rxn06986; KEGG R05854; obsolete duplicate of rxn04085
Vinblastine => H2O + 3',4'-Anhydrovinblastine
  R05859, rxn06987; KEGG R05859; obsolete duplicate of rxn04090
Tabersonine => Horhammericine
  R05868, rxn06988; KEGG R05868; not balanced as written (MI:O:2)
H2O + Tabersonine <=> Minovincinine
  R05869, rxn06989; KEGG R05869; obsolete duplicate of rxn04100
Tryptamine + Protoemetine => H2O + Deoxytubulosine
  R05895, rxn06992; KEGG R05895; obsolete duplicate of rxn04124
H2O + Protoemetine <=> Ankorine
  R05897, rxn06993; dG'0 1.4 +/- 0.5 kcal/mol (eQuilibrator); KEGG R05897; obsolete duplicate of rxn04126
Loganate => H2O + 10-Deoxygeniposidic acid
  R05898, rxn06994; dG'0 -14.5 +/- 0.7 kcal/mol (eQuilibrator); KEGG R05898; obsolete duplicate of rxn04127
Mirtillin <=> Enin
  R06550, rxn07114; KEGG R06550; not balanced as written (MI:C:2/H:4)
(-)-Medicarpin => Vestitone
  R06565, rxn07117; KEGG R06565; not balanced as written (MI:O:-1)
7 Malonyl-CoA + Propionyl-CoA <=> 7 CoA + 7 CO2 + 3,5,7,9,11,13,15-Heptaoxo-heptadecanoyl-[acp]
  rxn07126, rxn07126; KEGG R06636; not balanced as written (MI:C:-21/H:-24/N:-7/O:-16/P:-3/R:1|CI:11)
NADH + H+ + 3,5,7,9,11,13,15-Heptaoxo-hexadecanoyl-[acp] <=> NAD + 3,5,7,11,13,15-Heptaoxo-9-hydroxy-hexadecanoyl-[acp]
  rxn07128, rxn07128; KEGG R06638
NADH + H+ + 3,5,7,9,11,13,15-Heptaoxo-heptadecanoyl-[acp] <=> NAD + 3,5,7,11,13,15-Heptaoxo-9-hydroxy-heptadecanoyl-[acp]
  rxn07129, rxn07129; KEGG R06639
NADH + H+ + 3,5,7,9,11,13,15-Heptaoxo-octadecanoyl-[acp] <=> NAD + 3,5,7,11,13,15-Heptaoxo-9-hydroxy-octadecanoyl-[acp]
  rxn07130, rxn07130; KEGG R06640
NADH + H+ + 3,5,7,9,11,13,15,17,19-Nonaoxo-eicosanoyl-[acp] <=> NAD + 9-Hydroxy-3,5,7,11,13,15,17,19-nonaoxo-eicosanoyl-[acp]
  rxn07136, rxn07136; KEGG R06646
NADH + H+ + 3,5,7,9,11,13,15,17,19-Nonaoxo-henicosanoyl-[acp] <=> NAD + 9-Hydroxy-3,5,7,11,13,15,17,19-nonaoxo-henicosanoyl-[acp]
  rxn07137, rxn07137; KEGG R06647
NADH + H+ + 3,5,7,9,11,13,15,17,19-Nonaoxo-docosanoyl-[acp] <=> NAD + 9-Hydroxy-3,5,7,11,13,15,17,19-nonaoxo-docosanoyl-[acp]
  rxn07138, rxn07138; KEGG R06648
Tetrangomycin => H2O + Tetrangulol
  rxn07139, rxn07139; KEGG R06650; obsolete duplicate of rxn04485
2 H+ + NAME <=> Dihydro-NAME
  R06678, rxn07142; dG'0 7.2 +/- 0.5 kcal/mol (eQuilibrator); KEGG R06678; not balanced as written (CI:-2)
Tetracenomycin F2 => H2O + Tetracenomycin F1
  rxn07143, rxn07143; KEGG R06699; obsolete duplicate of rxn04531
Tetracenomycin M => Tetracenomycin F2
  rxn07144, rxn07144; KEGG R06705; not balanced as written (MI:C:-1/H:2/O:-1|CI:2)
Decarboxytetracenomycin F1 => Tetracenomycin F1
  R06707, rxn07145; KEGG R06707; not balanced as written (MI:C:-1/H:1/O:-2|CI:1)
Tetracenomycin D1 => Tetracenomycin D3
  R06710, rxn07146; KEGG R06710; not balanced as written (MI:C:-1/H:1/O:-2|CI:1)
Tetracenomycin B1 => Tetracenomycin B3
  R06711, rxn07147; KEGG R06711; not balanced as written (MI:C:-1/H:1/O:-2|CI:1)
5-Aminopentanal <=> H2O + Piperideine
  R06741, rxn07148; KEGG R06741; Rhea 61628, 61629, 61630, 61631; obsolete duplicate of rxn04572
H2O + (E)-Cinnamate <=> Tropate
  R06744, rxn07149; KEGG R06744; obsolete duplicate of rxn04575
ATP + L-Proline <=> PPi + AMP + L-Prolyl-[pcp]
  R06746, rxn07150; KEGG R06746; not balanced as written (MI:H:1/R:1/S:1)
FAD + L-Prolyl-[pcp] <=> H+ + FADH2 + 2-Pyrroline-2-carboxyl-[pcp]
  R06747, rxn07151; KEGG R06747
2-Pyrroline-2-carboxyl-[pcp] <=> 2 H+ + Pyrrole-2-carboxyl-[pcp]
  R06748, rxn07152; KEGG R06748; not balanced as written (CI:2)
S-Adenosyl-L-methionine + Pyrrole-2-carboxyl-[pcp] <=> S-Adenosyl-homocysteine + H+ + 5-Methyl-pyrrole-2-carboxyl-[pcp]
  R06749, rxn07153; KEGG R06749
ATP + L-Tyrosine <=> PPi + AMP + L-Tyrosyl-[pcp]
  R06751, rxn07154; KEGG R06751; not balanced as written (MI:H:1/R:1/S:1)
O2 + 2 H+ + L-Tyrosyl-[pcp] <=> H2O + beta-Hydroxy-L-tyrosyl-[pcp]
  R06752, rxn07155; KEGG R06752; not balanced as written (CI:-2)
beta-Hydroxy-L-tyrosyl-[pcp] <=> 3 H+ + beta-Keto-L-tyrosyl-[pcp]
  R06753, rxn07156; KEGG R06753; not balanced as written (CI:2)
S-Adenosyl-L-methionine + beta-Keto-L-tyrosyl-[pcp] <=> S-Adenosyl-homocysteine + H+ + 3-Methyl-beta-keto-L-tyrosyl-[pcp]
  R06754, rxn07157; KEGG R06754
3-Methyl-beta-keto-L-tyrosyl-[pcp] <=> 2-Hydroxy-3-methyl-beta-keto-L-tyrosyl-[pcp]
  R06755, rxn07158; KEGG R06755; not balanced as written (MI:O:1)
2-Hydroxy-3-methyl-beta-keto-L-tyrosyl-[pcp] <=> 3-Amino-4,7-dihydroxy-8-methylcoumarin
  R06756, rxn07159; KEGG R06756; not balanced as written (MI:H:-2/R:-1/S:-1|CI:-1)
beta-Hydroxy-L-tyrosyl-[pcp] <=> 3-Dimethylallyl-beta-hydroxy-L-tyrosyl-[pcp]
  R06760, rxn07161; KEGG R06760; not balanced as written (MI:C:5/H:8)
3-Dimethylallyl-beta-hydroxy-L-tyrosyl-[pcp] <=> 3-Dimethylallyl-4-hydroxybenzaldehyde
  R06761, rxn07162; KEGG R06761; not balanced as written (MI:C:-2/H:-5/N:-1/O:-1/R:-1/S:-1|CI:-1)
beta-Keto-L-tyrosyl-[pcp] <=> 2-Hydroxy-beta-keto-L-tyrosyl-[pcp]
  R06764, rxn07163; KEGG R06764; not balanced as written (MI:O:1)
2-Hydroxy-beta-keto-L-tyrosyl-[pcp] <=> 3-Amino-4,7-dihydroxycoumarin
  R06765, rxn07164; KEGG R06765; not balanced as written (MI:H:-2/R:-1/S:-1|CI:-1)
3-Amino-4,7-dihydroxycoumarin <=> 3-Amino-4,7-dihydroxy-8-chlorocoumarin
  R06766, rxn07165; KEGG R06766; not balanced as written (MI:Cl:1/H:-1)
Coumermycin D + 2 5-Methyl-pyrrole-2-carboxyl-[pcp] <=> Coumermycin
  R06768, rxn07166; KEGG R06768; not balanced as written (MI:H:-2/R:-2/S:-2)
Novclobiocin 104 + 5-Methyl-pyrrole-2-carboxyl-[pcp] <=> Clorobiocin
  R06775, rxn07167; KEGG R06775; not balanced as written (MI:H:-1/R:-1/S:-1)
H+ + 3-Dimethylallyl-4-hydroxybenzoate + 3-Amino-4,7-dihydroxy-8-chlorocoumarin <=> H2O + Chlorobiocic acid
  R06776, rxn07168; KEGG R06776; obsolete duplicate of rxn04591
Chlorobenzene => p-Dichlorobenzene
  R06850, rxn07170; KEGG R06850; not balanced as written (MI:Cl:-1/H:1)
2-Chloro-3-oxoadipate => Succinate + Chloroacetic acid
  R06855, rxn07171; KEGG R06855; not balanced as written (MI:H:1/O:1|CI:-1)
Tetralin => 5,6,7,8-Tetrahydro-2-naphthoic acid
  R06901, rxn07175; KEGG R06901; not balanced as written (MI:C:1/H:-1/O:2|CI:-1)
alpha-Carotene => Lutein
  R06964, rxn07176; KEGG R06964; not balanced as written (MI:O:2)
Rifamycin W <=> 2 H+ + Rifamycin W-hemiacetal
  R06992, rxn07178; KEGG R06992; MetaCyc RXN-9607; not balanced as written (CI:2)
H2O + Chloroacetyl chloride => Chloroacetic acid
  R07096, rxn07182; KEGG R07096; not balanced as written (MI:Cl:-1/H:-2|CI:-1)
H2O + 2-(S-Glutathionyl)acetyl chloride => 2-S-Glutathionyl acetate
  R07097, rxn07183; KEGG R07097; not balanced as written (MI:Cl:-1/H:-2|CI:-1)
L-Serine + Lecithin <=> Choline + ps_BS
  R07377, rxn07255; KEGG R07377
NAD + Campest-4-en-3beta-ol <=> NADH + H+ + Campest-4-en-3-one
  3-beta-hydroxysteroid dehydrogenase, rxn07272; dG'0 2.2 +/- 0.4 kcal/mol (eQuilibrator); KEGG R07428; MetaCyc RXN-710; also called 3beta-hydroxy-Delta5-steroid:NAD+ 3-oxidoreductase
22alpha-Hydroxy-campesterol => 2 H+ + 22alpha-Hydroxy-campest-4-en-3-one
  22alpha-Hydroxy-campesterol:3-oxosteroid Delta5-Delta4-isomerase,NAD+ 3-oxidoreductase, rxn07279; dG'0 -11.3 +/- 0.6 kcal/mol (eQuilibrator); KEGG R07446; MetaCyc RXN-4226; also called 22alpha-Hydroxy-campesterol:3-oxosteroid; Delta5-Delta4-isomerase,NAD+ 3-oxidoreductase; not balanced as written (CI:2)
C15812 + C15813 <=> C15814
  R07461, rxn07293; KEGG R07461; not balanced as written (CPDFORMERROR)
L-Tyrosine + 1-deoxy-D-xylulose5-phosphate + C15815 <=> 4-Methyl-5--2-phosphoethyl-thiazole
  R07464, rxn07296; KEGG R07464; not balanced as written (CPDFORMERROR)
L-Tyrosine + Iminoglycine + C15815 <=> 4-Methyl-5--2-phosphoethyl-thiazole
  R07465, rxn07297; KEGG R07465; not balanced as written (CPDFORMERROR)
Campestanol => 2 H+ + 5alpha-Campestan-3-one
  R07466, rxn07298; dG'0 -11.3 +/- 0.6 kcal/mol (eQuilibrator); KEGG R07466; MetaCyc RXN-712; not balanced as written (CI:-2)
O2 + AH2 + Campestanol <=> H2O + A + 6alpha-Hydroxycampestanol
  R07467, rxn07299; KEGG R07467; not balanced as written (MI:H:2/N:1/R:1)
6alpha-Hydroxycampestanol => 2 H+ + 6-Oxocampestanol
  R07468, rxn07300; dG'0 -11.3 +/- 0.6 kcal/mol (eQuilibrator); KEGG R07468; MetaCyc RXN-714; not balanced as written (CI:2)
Typhasterol => 2 H+ + 3-Dehydroteasterone
  R07469, rxn07301; dG'0 -11.3 +/- 0.6 kcal/mol (eQuilibrator); KEGG R07469; MetaCyc RXN-718; not balanced as written (CI:-2)
O2 + AH2 + Typhasterol <=> H2O + A + Castasterone
  R07470, rxn07302; KEGG R07470; not balanced as written (MI:H:2/N:1/R:1)
6-Deoxocathasterone => 2 H+ + 22alpha-Hydroxy-5alpha-campestan-3-one
  R07472, rxn07304; dG'0 -11.3 +/- 0.6 kcal/mol (eQuilibrator); KEGG R07472; MetaCyc RXN-4228; not balanced as written (CI:-2)
6-Deoxotyphasterol => 2 H+ + 3-Dehydro-6-deoxoteasterone
  R07473, rxn07305; dG'0 -11.3 +/- 0.6 kcal/mol (eQuilibrator); KEGG R07473; MetaCyc RXN-776; not balanced as written (CI:-2)
O2 + 2 H+ + 6-Deoxotyphasterol => H2O + 6-Deoxocastasterone
  R07474, rxn07306; KEGG R07474; MetaCyc RXN-777; not balanced as written (CI:-2)
Sitosterol <=> 2 H+ + Stigmasterol
  R07489, rxn07320; dG'0 2.0 +/- 0.5 kcal/mol (eQuilibrator); KEGG R07489; not balanced as written (CI:2)
4-methylzymosterol <=> Zymosterol
  R07496, rxn07327; KEGG R07496; Rhea 42456, 42457, 42458, 42459; not balanced as written (MI:C:-1/H:-2)
Fecosterol <=> Episterol
  R07497, rxn07328; dG'0 1.6 +/- 2.1 kcal/mol (dGPredictor); KEGG R07497; MetaCyc RXN3O-203; BiGG C8STI, ERG2; Rhea 33435, 33436, 33437, 33438; also called C-8 sterol isomerase
2-Methyl-6-phytylquinol => delta-Tocopherol
  R07503, rxn07334; KEGG R07503; MetaCyc RXN-2561; Rhea 37987, 37988, 37989, 37990; also called delta-tocopherol lyase (decyclizing)
NADPH + H+ + 5,7,22,24(28)-Ergostatetraenol => NADP + 5,7,24(28)-Ergostatrienol
  R07506, rxn07337; dG'0 -15.5 +/- 0.4 kcal/mol (eQuilibrator); KEGG R07506
beta-Tocopherol <=> Vitamin E
  R07508, rxn07339; KEGG R07508; not balanced as written (MI:C:1/H:2)
gamma-Carotene => 4 H+ + Chlorobactene
  R07541, rxn07372; KEGG R07541; not balanced as written (CI:4)
Hydroxychlorobactene => Hydroxychlorobactene glucoside
  R07544, rxn07375; KEGG R07544; not balanced as written (MI:C:6/H:10/O:5)
Hydroxychlorobactene glucoside <=> Hydroxychlorobactene glucoside ester
  R07545, rxn07376; KEGG R07545; not balanced as written (MI:C:1/H:-1/O:1/R:1)
1'-Hydroxy-gamma-carotene => 1'-Hydroxy-gamma-carotene glucoside
  R07546, rxn07377; KEGG R07546; not balanced as written (MI:C:6/H:10/O:5)
1'-Hydroxy-gamma-carotene glucoside <=> 1'-Hydroxy-gamma-carotene glucoside ester
  R07547, rxn07378; KEGG R07547; not balanced as written (MI:C:1/H:-1/O:1/R:1)
gamma-Carotene => Myxol
  R07548, rxn07379; KEGG R07548; not balanced as written (MI:O:3)
Myxol => 4-Ketomyxol
  R07549, rxn07380; KEGG R07549; not balanced as written (MI:H:-2/O:1)
Myxol => 4-Hydroxymyxol
  R07550, rxn07381; KEGG R07550; not balanced as written (MI:O:1)
4-Hydroxymyxol => 2 H+ + 4-Ketomyxol
  R07551, rxn07382; dG'0 -11.3 +/- 0.6 kcal/mol (eQuilibrator); KEGG R07551; not balanced as written (CI:-2)
gamma-Carotene => Deoxymyxol
  R07552, rxn07383; KEGG R07552; not balanced as written (MI:O:2)
Deoxymyxol => (2'S)-Deoxymyxol 2'-(2,4-di-O-methyl-alpha-L-fucoside)
  R07553, rxn07384; KEGG R07553; not balanced as written (MI:C:8/H:14/O:4)
gamma-Carotene => (2'S)-Deoxymyxol 2'-alpha-L-fucoside
  R07555, rxn07386; KEGG R07555; not balanced as written (MI:C:6/H:10/O:6)
(3R,2'S)-Myxol 2'-alpha-L-fucoside => (3S,2'S)-4-Ketomyxol 2'-alpha-L-fucoside
  R07557, rxn07388; KEGG R07557; not balanced as written (MI:H:-2/O:1)
beta-Carotene => 8 H+ + Isorenieratene
  R07560, rxn07391; KEGG R07560; not balanced as written (CI:8)
Echinenone => Canthaxanthin
  R07563, rxn07394; KEGG R07563; not balanced as written (MI:H:-2/O:1)
beta-Cryptoxanthin => 3-Hydroxyechinenone
  R07564, rxn07395; KEGG R07564; not balanced as written (MI:H:-2/O:1)
3-Hydroxyechinenone => Adonirubin
  R07566, rxn07397; KEGG R07566; not balanced as written (MI:H:-2/O:1)
Zeaxanthin => Adonixanthin
  R07571, rxn07402; KEGG R07571; not balanced as written (MI:H:-2/O:1)
Adonixanthin => Astaxanthin
  R07573, rxn07404; KEGG R07573; not balanced as written (MI:H:-2/O:1)
8'-Hydroxyabscisate => Phaseic acid
  R07576, rxn07407; KEGG R07576; MetaCyc RXN-8153
Dihydrophaseic acid => 2 H+ + Phaseic acid
  R07577, rxn07408; dG'0 -11.3 +/- 0.6 kcal/mol (eQuilibrator); KEGG R07577; not balanced as written (CI:-2)
beta-Cryptoxanthin <=> Thermocryptoxanthin
  R07578, rxn07409; KEGG R07578; not balanced as written (MI:C:14/H:24/O:6)
Thermocryptoxanthin <=> Thermozeaxanthin
  R07579, rxn07410; KEGG R07579; not balanced as written (MI:O:1)
Zeaxanthin <=> Thermozeaxanthin
  R07580, rxn07411; KEGG R07580; not balanced as written (MI:C:14/H:24/O:6)
Thermozeaxanthin <=> Thermobiszeaxanthin
  R07581, rxn07412; KEGG R07581; not balanced as written (MI:C:14/H:24/O:6)
O2 + 4 H+ + 2 5-Sulfosalicylate => 2 Sulfite + 2 Gentisate
  R07686, rxn07500; KEGG R07686; not balanced as written (CI:-4)
9,10-Anthracenediol <=> 2 H+ + 9,10-Anthraquinone
  R07689, rxn07503; KEGG R07689; not balanced as written (CI:2)
1,2-Dihydrophthalic acid => 3-[6-(Carboxymethylene)cyclohexa-2,4-dien-1-ylidene]-2-oxopropanate
  R07690, rxn07504; KEGG R07690; not balanced as written (MI:C:-3/O:-1)
2 H2O + 4-(3-Hydroxy-2-naphthyl)-2-oxobut-3-enoic acid => Pyruvate + 3 H+ + 3-Hydroxy-2-naphthoate
  R07692, rxn07506; KEGG R07692; not balanced as written (CI:2)
6,7-Benzocoumarin => 4-(3-Hydroxy-2-naphthyl)-2-oxobut-3-enoic acid
  R07693, rxn07507; KEGG R07693; not balanced as written (MI:C:-1/H:-1/O:-2|CI:1)
1,2-Anthracenediol <=> 1-Methoxy-2-hydroxyanthracene
  R07694, rxn07508; KEGG R07694; not balanced as written (MI:C:1/H:2)
2,3-Dihydroxynaphthalene => SALC
  R07695, rxn07509; KEGG R07695; not balanced as written (MI:C:-3/H:-3/O:1|CI:-1)
2,3-Dihydroxynaphthalene => 3-Hydroxy-2-naphthoate
  R07696, rxn07510; KEGG R07696; not balanced as written (MI:C:-1/H:1/O:-1|CI:1)
Phenanthrene-9,10-oxide => 9-Phenanthrol
  R07707, rxn07521; KEGG R07707
trans-9(S),10(S)-Dihydrodiolphenanthrene => H2O + 9-Phenanthrol
  R07708, rxn07522; KEGG R07708
Liquiritigenin => 3 H+ + 7,4'-Dihydroxyflavone
  R07712, rxn07526; KEGG R07712; not balanced as written (CI:2)
Glycitein => 6-Hydroxydaidzein
  R07717, rxn07531; KEGG R07717; not balanced as written (MI:C:1/H:2)
Anhydroglycinol => H+ + Daidzein
  R07725, rxn07539; KEGG R07725
Anhydroglycinol => Coumestrol
  R07726, rxn07540; KEGG R07726; MetaCyc RXN-11643; not balanced as written (MI:H:-2/O:1)
Ononin => Formononetin 7-O-glucoside-6''-O-malonate
  R07732, rxn07546; KEGG R07732; not balanced as written (MI:C:-3/H:-1/O:-3|CI:1)
Formononetin => Ononin
  R07733, rxn07547; KEGG R07733; not balanced as written (MI:C:-6/H:-11/O:-5|CI:-1)
2'-Hydroformononetin => 7-Hydroxy-2',4',5'-trimethoxyisoflavone
  R07735, rxn07549; KEGG R07735; not balanced as written (MI:C:2/H:4/O:1)
H+ + 7-Hydroxy-2',4',5'-trimethoxyisoflavone => 9-Demethylmunduserone
  R07736, rxn07550; KEGG R07736; MetaCyc RXN-9057
DMI => 2 H+ + Vestitone
  R07737, rxn07551; dG'0 -11.4 +/- 0.6 kcal/mol (eQuilibrator); KEGG R07737; not balanced as written (CI:-2)
Vestitol => 2 H+ + (-)-Medicarpin
  R07739, rxn07553; KEGG R07739; not balanced as written (CI:-2)
(-)-Medicocarpin => Medicarpin 3-O-glucoside-6'-malonate
  R07742, rxn07556; KEGG R07742; not balanced as written (MI:C:-3/H:-1/O:-3|CI:1)
(-)-Medicarpin => (-)-Medicocarpin
  R07743, rxn07557; KEGG R07743; not balanced as written (MI:C:-6/H:-10/O:-5)
Calycosin <=> Rotenone
  R07744, rxn07558; KEGG R07744; not balanced as written (MI:C:7/H:11/O:1|CI:1)
(+)-Maackiain => (+)-6a-Hydroxymaackiain
  R07749, rxn07563; KEGG R07749; not balanced as written (MI:O:1)
(+)-6a-Hydroxymaackiain <=> Pisatin
  R07750, rxn07564; KEGG R07750; not balanced as written (MI:C:1/H:2)
Trifolirhizin => (-)-Maackiain-3-O-glucosyl-6''-O-malonate
  R07755, rxn07569; KEGG R07755; not balanced as written (MI:C:-3/H:-1/O:-3|CI:1)
(-)-Maackiain => Trifolirhizin
  R07756, rxn07570; KEGG R07756; not balanced as written (MI:C:-6/H:-10/O:-5)
2,6-Dibromophenol => 3,5-Dibromo-4-hydroxybenzoate
  R07783, rxn07597; KEGG R07783; not balanced as written (MI:C:-1/H:1/O:-2|CI:1)
2,6-Dibromophenol => 2,6-Dibromohydroquinone
  R07784, rxn07598; KEGG R07784; not balanced as written (MI:O:1)
2,6-Dibromohydroquinone => 2-Bromomaleylacetate
  R07785, rxn07599; KEGG R07785; not balanced as written (MI:Br:-1/H:-1/O:3|CI:-2)
3-Isochromanone => Catechol
  R07803, rxn07610; KEGG R07803; not balanced as written (MI:C:-3/H:-2)
Rhodopin => Rhodopinal
  R07834, rxn07625; KEGG R07834; not balanced as written (MI:H:-2/O:1)
H2O + Terephthalate => Benzoate + H2CO3
  rxn07626, rxn07626; dG'0 -3.5 +/- 0.5 kcal/mol (eQuilibrator); KEGG R07835
Cyanobenzene => Thiobenzamide S,S-dioxide
  R07838, rxn07629; KEGG R07838; not balanced as written (MI:H:-1/O:-2/S:-1|CI:1)
Zeaxanthin => Caloxanthin
  R07841, rxn07632; KEGG R07841; not balanced as written (MI:O:1)
Caloxanthin => Nostoxanthin
  R07842, rxn07633; KEGG R07842; not balanced as written (MI:O:1)
Rhodopinal => Rhodopinal glucoside
  R07843, rxn07634; KEGG R07843; not balanced as written (MI:C:6/H:10/O:5)
Lycopene => (2S,2'S)-Oscillol
  R07844, rxn07635; KEGG R07844; not balanced as written (MI:O:4)
(2S,2'S)-Oscillol => (2S,2'S)-Oscillol 2,2'-di(alpha-L-fucoside)
  R07845, rxn07636; KEGG R07845; not balanced as written (MI:C:12/H:20/O:8)
Lycopene => R.g.-Keto I
  R07846, rxn07637; KEGG R07846; not balanced as written (MI:C:1/H:2/O:2)
R.g.-Keto I => R.g.-Keto III
  R07847, rxn07638; KEGG R07847; not balanced as written (MI:C:1/H:2/O:2)
R.g.-Keto I => Thiothece-474
  R07848, rxn07639; KEGG R07848
Thiothece-474 => 4 H+ + Okenone
  R07849, rxn07640; KEGG R07849; not balanced as written (CI:4)
gamma-Carotene => (2'S)-Deoxymyxol 2'-(2,4-di-O-methyl-alpha-L-fucoside)
  R07852, rxn07643; KEGG R07852; not balanced as written (MI:C:8/H:14/O:6)
beta-Carotene => 4 H+ + beta-Isorenieratene
  R07857, rxn07647; KEGG R07857; not balanced as written (CI:4)
beta-Isorenieratene => 4 H+ + Isorenieratene
  R07858, rxn07648; KEGG R07858; not balanced as written (CI:4)
Myxocoxanthin => Deinoxanthin
  R07862, rxn07652; KEGG R07862; not balanced as written (MI:H:-2/O:2)
9,10-EOT => 10-OPDA
  R07866, rxn07656; KEGG R07866
9(S)-HPOT => 9-Oxononanoic acid + 3,6-Nonadienal
  R07868, rxn07658; KEGG R07868; MetaCyc RXN-8503
13(S)-HPOT => H2O + Etherolenic acid
  R07871, rxn07661; KEGG R07871; MetaCyc RXN-19662
Cyanidin 3-O-rutinoside => Cyanidin-3-(p-coumaroyl)-rutinoside-5-glucoside
  R07900, rxn07690; KEGG R07900; not balanced as written (MI:C:15/H:16/O:7)
Tulipanin => Delphinidin-3-(p-coumaroyl)-rutinoside-5-glucoside
  R07904, rxn07694; KEGG R07904; not balanced as written (MI:C:15/H:16/O:7)
Ternatin C5 => Ternatin A1
  R07915, rxn07705; KEGG R07915; not balanced as written (MI:C:60/H:64/O:28)
S-Adenosyl-L-methionine + 7-Methylxanthine <=> S-Adenosyl-homocysteine + H+ + Paraxanthine
  R07922, rxn07712; KEGG R07922; MetaCyc RXN-7600
Delphinidin 3,5,3'-triglucoside <=> Gentiodelphin
  R07925, rxn07715; KEGG R07925; not balanced as written (MI:C:18/H:12/O:6)
AAMU => AFMU
  R07941, rxn07731; KEGG R07941; not balanced as written (MI:C:-1/O:-1)
2,6-Dihydroxypseudooxynicotine => H2O + H+ + 2,6-Dihydroxy-N-methylmyosmine
  R07947, rxn07737; KEGG R07947
O2 + 2,3,6-Trihydroxypyridine => CO2 + H+ + Maleamate
  R07949, rxn07739; KEGG R07949
H2O + O2 + 2,6-Dihydroxynicotinate => CO2 + Formate + H+ + Maleamate
  R07983, rxn07773; KEGG R07983; MetaCyc RXN-7586
(S)-2-(Hydroxymethyl)glutarate <=> H2O + 2-Methyleneglutarate
  R07986, rxn07776; KEGG R07986; MetaCyc RXN-7640; Rhea 27582, 27583, 27584, 27585
Eriodictyol chalcone => Eriodictyol
  R07991, rxn07781; KEGG R07991
Homoeriodictyol chalcone => Homoeriodictyol
  R07992, rxn07782; KEGG R07992
Isoliquiritigenin => Butein
  R07994, rxn07784; KEGG R07994; not balanced as written (MI:O:1)
5-Deoxyleucopelargonidin => 2 H+ + Garbanzol
  R08000, rxn07790; dG'0 -11.5 +/- 0.6 kcal/mol (eQuilibrator); KEGG R08000; not balanced as written (CI:2)
Fisetinin-3,4-diol => 2 H+ + Fustin
  R08001, rxn07791; dG'0 -11.5 +/- 0.6 kcal/mol (eQuilibrator); KEGG R08001; not balanced as written (CI:2)
Isosalipurpol => THC 4'-glucoside
  R08006, rxn07796; KEGG R08006; not balanced as written (MI:C:6/H:10/O:5)
Eriodictyol chalcone => PHC 4'-O-glucoside
  R08007, rxn07797; KEGG R08007; not balanced as written (MI:C:6/H:10/O:5)
Aureusidin => Bracteatin
  R08011, rxn07801; KEGG R08011; not balanced as written (MI:O:1)
Homoeriodictyol => Eriodictyol
  R08012, rxn07802; KEGG R08012; not balanced as written (MI:C:1/H:2)
4-Coumarate => Naringin chalcone
  R08023, rxn07813; KEGG R08023; not balanced as written (MI:C:18/H:25/O:11|CI:1)
Naringin chalcone => Naringin
  R08024, rxn07814; KEGG R08024
Naringin => Neohesperidin
  rxn07815, rxn07815; KEGG R08025; not balanced as written (MI:C:1/H:2/O:1)
Naringenin => Hesperetin
  R08026, rxn07816; KEGG R08026; not balanced as written (MI:C:1/H:2/O:1)
2,4-Diamino-6-nitrotoluene <=> 2,4,6-Triaminotoluene
  R08027, rxn07817; KEGG R08027; not balanced as written (MI:H:2/O:-2)
Pinobanksin => Pinobanksin 3-O-acetate
  R08028, rxn07818; KEGG R08028; not balanced as written (MI:C:2/H:2/O:1)
Pinostrobin => Pinocembrin
  R08029, rxn07819; KEGG R08029; not balanced as written (MI:C:1/H:2)
2,6-Diamino-4-nitrotoluene <=> 2,4,6-Triaminotoluene
  R08030, rxn07820; KEGG R08030; not balanced as written (MI:H:2/O:-2)
Homoeriodictyol chalcone => Eriodictyol chalcone
  R08031, rxn07821; KEGG R08031; not balanced as written (MI:C:1/H:2)
2-Amino-4,6-dinitrotoluene <=> 2-Amino-4-nitrotoluene
  R08033, rxn07823; KEGG R08033; not balanced as written (MI:H:1/N:-1/O:-2)
2,4,6-Triaminotoluene => 2-Methylphloroglucinol
  R08040, rxn07830; KEGG R08040; not balanced as written (MI:H:-3/N:-3/O:3)
p-Cresol => 2-Methylphloroglucinol
  R08041, rxn07831; KEGG R08041; not balanced as written (MI:O:-2)
2,4-Dihydroxylamino-6-nitrotoluene <=> 4-Amino-6-hydroxylamino-3-methyl-2-nitrophenol
  R08048, rxn07838; KEGG R08048
4-Amino-2-hydroxylamino-6-nitrotoluene <=> 2,4-Diamino-6-nitrotoluene
  R08049, rxn07839; KEGG R08049; not balanced as written (MI:O:-1)
H2O + NADPH + Isopentenyl-ADP => NADP + 3 H+ + trans-Zeatin riboside diphosphate
  RXN-4306.c, rxn07843; dG'0 -11.5 +/- 0.7 kcal/mol (eQuilibrator); MetaCyc RXN-4306; not balanced as written (CI:4)
H2O + Isopentenyl-ATP => Phosphate + H+ + Isopentenyl-ADP
  R08061, rxn07850; dG'0 -6.7 +/- 1.5 kcal/mol (dGPredictor); KEGG R08061; MetaCyc RXN-4309
H2O + Isopentenyl-ADP => Phosphate + 2 H+ + Isopentenyl-AMP
  R08062, rxn07851; dG'0 -7.2 +/- 1.8 kcal/mol (dGPredictor); KEGG R08062; MetaCyc RXN-4311
H2O + trans-Zeatin riboside triphosphate => Phosphate + H+ + trans-Zeatin riboside diphosphate
  R08063, rxn07852; dG'0 -6.7 +/- 1.5 kcal/mol (dGPredictor); KEGG R08063; MetaCyc RXN-4310
H2O + Isopentenyl adenosine <=> 2 H+ + trans-Zeatin riboside
  RXN-4316.c, rxn07855; dG'0 2.0 +/- 0.4 kcal/mol (eQuilibrator); MetaCyc RXN-4316; not balanced as written (CI:2)
2 H+ + trans-Zeatin riboside <=> Dihydrozeatin riboside
  R08067, rxn07856; dG'0 -1.2 +/- 0.6 kcal/mol (eQuilibrator); KEGG R08067; not balanced as written (CI:-2)
H2O + N6-Dimethylallyladenine <=> 2 H+ + Zeatin
  RXN-4317.c, rxn07857; dG'0 2.0 +/- 0.4 kcal/mol (eQuilibrator); MetaCyc RXN-4317; not balanced as written (CI:2)
H2O + Isopentenyl-AMP => Phosphate + Isopentenyl adenosine
  R08069, rxn07858; dG'0 -3.3 +/- 1.5 kcal/mol (dGPredictor); KEGG R08069; also called RXN-4313
H2O + Dihydrozeatin riboside monophosphate => Phosphate + Dihydrozeatin riboside
  R08071, rxn07860; dG'0 -3.3 +/- 1.5 kcal/mol (dGPredictor); KEGG R08071
H2O + Isopentenyl adenosine <=> D-Ribose + N6-Dimethylallyladenine
  R08072, rxn07861; dG'0 -0.7 +/- 0.7 kcal/mol (eQuilibrator); KEGG R08072; MetaCyc RXN-4315
H2O + trans-Zeatin riboside <=> D-Ribose + Zeatin
  R08073, rxn07862; dG'0 -0.7 +/- 0.7 kcal/mol (eQuilibrator); KEGG R08073; MetaCyc RXN-4318
H2O + Dihydrozeatin riboside <=> D-Ribose + Dihydrozeatin
  R08074, rxn07863; dG'0 -0.7 +/- 0.7 kcal/mol (eQuilibrator); KEGG R08074
tRNA containing 6-isopentenyladenosine <=> cis-Prenyl-tRNA
  R08077, rxn07866; KEGG R08077; not balanced as written (MI:O:1)
cis-Prenyl-tRNA <=> cis-Zeatin riboside monophosphate
  R08078, rxn07867; KEGG R08078; not balanced as written (MI:C:-10/H:-14/O:-12/P:-2/R:-2|CI:2)
H2O + cis-Zeatin riboside monophosphate => Phosphate + cis-Zeatin riboside
  R08079, rxn07868; dG'0 -3.3 +/- 1.5 kcal/mol (dGPredictor); KEGG R08079; MetaCyc RXN-4542
H2O + cis-Zeatin riboside <=> D-Ribose + cis-Zeatin
  R08080, rxn07869; dG'0 -0.7 +/- 0.7 kcal/mol (eQuilibrator); KEGG R08080; MetaCyc RXN-4541
Neral <=> Geranial
  R08099, rxn07888; dG'0 0.0 +/- 0.0 kcal/mol (eQuilibrator); KEGG R08099; MetaCyc RXN-9193
Astaxanthin <=> Astaxanthin diester
  R08102, rxn07891; KEGG R08102; not balanced as written (MI:C:2/H:-2/O:2/R:2)
1-Fluorocyclohexadiene-cis,cis-1,2-diol <=> H+ + Catechol + F-
  R08106, rxn07895; KEGG R08106
H2O + 4-Amino-2-methyl-5-diphosphomethylpyrimidine => Phosphate + H+ + 4-Amino-5-phosphomethyl-2-methylpyrimidine
  RXN0-3543.c, rxn07971; MetaCyc RXN0-3543; BiGG 2MAHMP; Rhea 27914, 27915, 27916, 27917; also called 2-Methyl-4-amino-5-hydroxymethylpyrimidine diphosphatase
H2O + 5'-Deoxyadenosine <=> Adenine + 5'-deoxyribose
  RXN0-6550.c, rxn08013; dG'0 -4.2 +/- 1.6 kcal/mol (dGPredictor); MetaCyc RXN0-6550; BiGG 5DOAN; Rhea 29859, 29860, 29861, 29862; also called 5'-deoxyadenosine nuclosidase
AMP + GTP <=> ADP + GDP
  adentylate kinase (GTP), rxn08066; dG'0 0.1 +/- 0.0 kcal/mol (openTECR); MetaCyc RXN-14074; BiGG ADK1_2, ADK2_2, ADK3, ADK3m; Rhea 29863, 29864, 29865, 29866; also called Adenylate kinase 2
AMP + ITP <=> ADP + IDP
  adentylate kinase (ITP), rxn08067; dG'0 -0.1 +/- 1.5 kcal/mol (dGPredictor); BiGG ADK1_3, ADK2_3, ADK4, ADK4m; Rhea 29867, 29868, 29869, 29870; also called Adenylate kinase 2
Pyridoxal phosphate + L-Alanine <=> Pyruvate + Pyridoxamine phosphate
  alanine transaminase, rxn08103; dG'0 0.7 +/- 0.5 kcal/mol (eQuilibrator); BiGG ALATA_L2; Rhea 30023, 30024, 30025, 30026
H2O + NADP + Propanal => NADPH + 2 H+ + Propionate
  RXN-8946.c.metaexp.NADP_NADPH, rxn08110; dG'0 -11.1 +/- 0.7 kcal/mol (eQuilibrator); MetaCyc RXN-8946; BiGG ALDD3y; Rhea 27918, 27919, 27920, 27921; also called aldehyde dehydrogenase (propanal, NADP)
L-Aspartate + Ubiquinone-8 => Iminoaspartate + Ubiquinol-8
  L-aspartate oxidase, rxn08166; BiGG ASPO3; Rhea 28683, 28684, 28685, 28686
Iminoaspartate + Menaquinol 8 => L-Aspartate + Menaquinone 8
  L-aspartate oxidase, rxn08167; BiGG ASPO4; Rhea 29191, 29192, 29193, 29194
NADP + L-Allothreonine <=> NADPH + H+ + L-2-Amino-acetoacetate
  L-allo-threonine dehydrogenase, rxn08172; dG'0 5.9 +/- 0.3 kcal/mol (eQuilibrator); MetaCyc RXN-16000; BiGG ATHRDHr; Rhea 30055, 30056, 30057, 30058
NADH + H+ + d-biotin d-sulfoxide => H2O + NAD + BIOT
  Biotin sulfoxide reductase, rxn08178; BiGG BSORx; Rhea 30531, 30532, 30533, 30534
NADPH + H+ + d-biotin d-sulfoxide => H2O + NADP + BIOT
  Biotin sulfoxide reductase, rxn08179; KEGG R10127; BiGG BSORy; Rhea 30535, 30536, 30537, 30538; also called biotin:NADP+ S-oxidoreductase (biotin S-oxide-forming)
Fe+3 + coprogen unloaded (no Fe(III)) <=> coprogen
  coprogen Fe-loading reaction (spontaneaous), rxn08246; MetaCyc RXN-19632; BiGG CPGNexs
ATP + CoA + D-Carnitine <=> ADP + Phosphate + D-carnitinyl-CoA
  D-Carnitine-CoA Ligase, rxn08260; dG'0 2.1 +/- 0.7 kcal/mol (eQuilibrator); BiGG CRNDCAL2; Rhea 30543, 30544, 30545, 30546
NADH + H+ + 2,5-diketo-D-gluconate <=> NAD + 5-Dehydrogluconate
  2,5-diketo-D-gluconate reductase (NADH), rxn08346; dG'0 -7.4 +/- 0.3 kcal/mol (eQuilibrator); BiGG DKGLCNR2x; Rhea 30103, 30104, 30105, 30106
H2O + O2 + 2,3-diketo5-methylthio-1-phosphopentane => Phosphate + Formate + 2 H+ + 4-methylthio 2-oxobutyrate
  2,3-diketo-5-methylthio-1-phosphopentane degradation reaction, rxn08348; BiGG DKMPPD; Rhea 27922, 27923, 27924, 27925; also called 2-3-diketo-5-methylthio-1-phosphopentanedegradationreaction
DMSO + Menaquinol 8 => H2O + Methyl sulfide + Menaquinone 8
  Dimethyl sulfoxide reductase (Menaquinol 8), rxn08354; BiGG DMSOR1; Rhea 29203, 29204, 29205, 29206
DMSO + 2-Demethylmenaquinol 8 => H2O + Methyl sulfide + 2-Demethylmenaquinone 8
  Dimethyl sulfoxide reductase (Demethylmenaquinol 8), rxn08356; BiGG DMSOR2; Rhea 30587, 30588, 30589, 30590
NADP + D-Serine <=> NADPH + H+ + 2-Aminomalonate semialdehyde
  D-serine dehydrogenase, rxn08371; dG'0 7.0 +/- 0.7 kcal/mol (eQuilibrator); BiGG DSERDHr; Rhea 30107, 30108, 30109, 30110
2 Undecaprenyl-diphospho N-acetylglucosamine-N-acetylmannosaminuronate-N-acetamido-4,6-dideoxy-D-galactose <=> H+ + Bactoprenyl diphosphate + (enterobacterial common antigen)x2 undecaprenyl-diphosphate
  enterobacterial common antigen polymerase (periplasm), rxn08408; MetaCyc RXN-22043; BiGG ECAP1pp; also called enterobacterial common antigen polymerase